# CTP:riboflavin 5'-phosphotransferase
KEGG reaction R08574

## Equation
CTP + Riboflavin <=> CDP + FMN

## Compounds
  FMN (C00061, C17H21N4O9P)
  CTP (C00063, C9H16N3O14P3)
  CDP (C00112, C9H15N3O11P2)
  Riboflavin (C00255, C17H20N4O6)

## Substrate-product pairs
  CTP / CDP (RC00002)
  FMN / Riboflavin (RC00017)

## Pathways
  Riboflavin metabolism (map00740)
  Metabolic pathways (map01100)

## Enzymes
  CTP-dependent riboflavin kinase (EC 2.7.1.161)

## Orthologs
  riboflavin kinase, archaea type (rfk, K07732)

## Cross-references
  RHEA: 25024

## References
  Mashhadi Z et al. Identification and characterization of an archaeon-specific riboflavin kinase. J Bacteriol 190:2615-8 (2008) PMID:18245297
